Reaction: episterol + O2 + NADPH = 5-dehydroepisterol + NADP(+)
Not balanced or not checked.

The same reaction in each source database:
- ModelSEED: NADPH + O2 + Episterol = NADP + 5,7,24(28)-Ergostatrienol

Names: RXN3O-218; reac_1213

Source identifiers: ModelSEED rxn31015
MetaNetX MNXR179579
